Compound: Phenylacetone
KEGG compound C15512
Also called: 1-Phenyl-2-propanone

Properties:
* Formula: C9H10O
* Exact mass: 134.0732
* Mol weight: 134.17

Reactions:
* Phenylacetone + NADPH + H+ + Oxygen <=> Benzyl acetate + NADP+ + H2O (R07201, EC 1.14.13.92)

Classification:
* Narcotics and psychotropics in Japan [br08308.html] > Stimulants by Control Act Article 2 Appended Table and Cabinet Order

Cross-references:
* CAS: 103-79-7
* PubChem: 17396504
* ChEBI: 52052
* NIKKAJI: J31.101D
